2610042L04Rik (MGI:MGI:1914305)
GO-CAM causal activity model. Organism: Mus musculus.

Annotated activities:
- 2610042L04Rik acts causally upstream of or within negative regulation of protein phosphorylation [direct assay: PMID 23986251]
- 2610042L04Rik acts causally upstream of or within synapse assembly [mutant phenotype: PMID 23986251]
- 2610042L04Rik acts causally upstream of or within regulation of synaptic activity [direct assay: PMID 23986251]
- 2610042L04Rik acts causally upstream of or within regulation of mitochondrion organization [direct assay: PMID 23986251]
- 2610042L04Rik has protein binding; input Mapt [physical interaction: PMID 23986251]
Other statements:
- 2610042L04Rik has no recorded location [no data found: GO_REF:0000015]